# mmu-miR-501-5p

Organism: Mus musculus
Source: miRTarBase
Content: experimentally tested microRNA to target interactions; genes are those of the organism named

Weak evidence from HITS-CLIP, PMID 21258322 (4):
- Loxl3 (lysyl oxidase-like 3)
- Nkiras1 (NFKB inhibitor interacting Ras-like protein 1)
- Otol1 (otolin 1)
- Trp53rka (transformation related protein 53 regulating kinase A)

Weak evidence from HITS-CLIP, PMID 23142080 (5):
- Acvr1c (activin A receptor, type IC)
- Bmp2 (bone morphogenetic protein 2)
- Camta1 (calmodulin binding transcription activator 1)
- Gk (glycerol kinase)
- Ttn (titin)

Weak evidence from HITS-CLIP, PMID 23597149 (2):
- Alkbh5 (alkB homolog 5, RNA demethylase)
- Nup133 (nucleoporin 133)

Weak evidence from HITS-CLIP, PMID 25083871 (9):
Cops2, Lgr5, Myf5, Nolc1, Rbm47, Sik3, Slc27a2, Slco5a1, Trip4
